columbamine O-methyltransferase
KEGG ortholog K13398
EC: 2.1.1.118

Reactions catalysed
S-Adenosyl-L-methionine + Columbamine <=> S-Adenosyl-L-homocysteine + Palmatine (R03721)

Pathways
Isoquinoline alkaloid biosynthesis (map00950)
Biosynthesis of secondary metabolites (map01110)

Functional classification
Enzymes > 2. Transferases > 2.1  Transferring one-carbon groups > 2.1.1  Methyltransferases > 2.1.1.118  columbamine O-methyltransferase

Cross-references
GO: 0030778

References
Morishige T et al. Molecular cloning of columbamine O-methyltransferase from cultured Coptis japonica cells. Eur J Biochem 269:5659-67 (2002) doi:10.1046/j.1432-1033.2002.03275.x
